Porphyrin and chlorophyll metabolism in Acetobacter fabarum
Subsystem of Ankrah2021 - Genome scale metabolic model of Drosophila gut microbe Acetobacter fabarum (BioModels MODEL2002040002), a genome-scale metabolic model of Acetobacter fabarum. It holds 9 reactions and 9 genes.

1. ALAS, EC 2.3.1.37
   Glycine + H+ + Succinyl-CoA → 5-Amino-4-oxopentanoate + CO2 + CoA  (cytoplasm)
   Genes: HK20_07150

2. Porphobilinogen synthase, EC 4.2.1.24
   2 5-Amino-4-oxopentanoate → 2 H2O + H+ + Porphobilinogen  (cytoplasm)
   Genes: HK20_12550

3. Hydroxymethylbilane synthase, EC 2.5.1.61, 4.3.1.8
   H2O + 4 Porphobilinogen → Hydroxymethylbilane + 4 Ammonium  (cytoplasm)
   Genes: HK20_10450

4. Uroporphyrinogen-III synthase, EC 4.2.1.75
   Hydroxymethylbilane → H2O + Uroporphyrinogen III  (cytoplasm)
   Genes: HK20_10455 or HK20_00390

5. Uroporphyrinogen decarboxylase (uroporphyrinogen III), EC 4.1.1.37
   4 H+ + Uroporphyrinogen III → 4 CO2 + Coproporphyrinogen III  (cytoplasm)
   Genes: HK20_04310

6. Oxygen Independent coproporphyrinogen-III oxidase, EC 1.3.98.3
   2 S-Adenosyl-L-methionine + Coproporphyrinogen III → 2 CO2 + 2 5'-Deoxyadenosine + 2 L-Methionine + Protoporphyrinogen IX  (cytoplasm)
   Genes: HK20_07905

7. Coproporphyrinogen oxidase (O2 required), EC 1.3.3.3
   Coproporphyrinogen III + 2 H+ + O2 → 2 CO2 + 2 H2O + Protoporphyrinogen IX  (cytoplasm)
   Genes: HK20_10495

8. UPPDC2b, EC 4.1.1.37
   4 H+ + Uroporphyrinogen I → 4 CO2 + Coproporphyrinogen I  (cytoplasm)
   Genes: HK20_04310

9. Ferroxidase, EC 1.16.3.1
   4 Fe2+ + 4 H+ + O2 → 4 Fe3+ + 2 H2O  (cytoplasm)
   Genes: HK20_04685